Reaction: alpha-D-Xylose <-> beta-D-Xylose (SABIO-RK)
MetaNetX Reaction: MNXR134006

Lactococcus lactis subsp. lactis: aldose 1-epimerase (EC 5.1.3.3). Source: Structural and kinetic studies of sugar binding to galactose mutarotase from Lactococcus lactis (PMID 12218067).
  - alpha-D-Xylose => beta-D-Xylose; rate law Michaelis-Menten; recombinant; pH 7.6, 25 °C; Km(alpha-D-Xylose) 0.021 ± 0.005 M, kcat 410 ± 38 s^-1, kcat/Km(alpha-D-Xylose) 2e+04 M^-1 s^-1